5-bromotryptamine
Homo sapiens, Comparative Toxicogenomics Database, MeSH C040997

5-bromotryptamine analog results in decreased activity of protein:
- CYP1A2, CYP2B6, CYP2C19, CYP2C8, CYP2C9, CYP2D6, CYP2E1 (PMID 26599973)

5-bromotryptamine results in decreased activity of protein:
- MAOA (PMID 28302559)

Interactions in context:
- [5-bromotryptamine analog results in decreased activity of CYP1A2 protein] which results in decreased metabolism of Phenacetin (PMID 26599973)
- [5-bromotryptamine analog results in decreased activity of CYP2B6 protein] which results in decreased metabolism of Bupropion (PMID 26599973)
- [5-bromotryptamine analog results in decreased activity of CYP2C19 protein] which results in decreased metabolism of Omeprazole (PMID 26599973)
- [5-bromotryptamine analog results in decreased activity of CYP2C8 protein] which results in decreased metabolism of Amodiaquine (PMID 26599973)
- [5-bromotryptamine analog results in decreased activity of CYP2C9 protein] which results in decreased metabolism of Diclofenac (PMID 26599973)
- [5-bromotryptamine analog results in decreased activity of CYP2D6 protein] which results in decreased metabolism of Dextromethorphan (PMID 26599973)
- [5-bromotryptamine analog results in decreased activity of CYP2E1 protein] which results in decreased metabolism of Chlorzoxazone (PMID 26599973)

Effects on cell and tissue processes:
- 5-bromotryptamine analog results in decreased androgen metabolic process, in Microsomes, Liver (PMID 26599973)
- [5-bromotryptamine analog results in decreased androgen metabolic process] which results in decreased metabolism of Testosterone, in Microsomes, Liver (PMID 26599973)
